Organism: Homo sapiens
Source: HGNC, mainclass

Members (40):
1. OR10A2, OR10A3, OR10A4, OR10A5, OR10A6, OR10A7, OR10AC1, OR10AD1, OR10AG1, OR10C1, OR10D3, OR10D4P, OR10G2, OR10G3, OR10G4, OR10G6, OR10G7, OR10G8, OR10G9, OR10H1, OR10H2, OR10H3, OR10H4, OR10H5, OR10J1, OR10J3, OR10J4, OR10J5, OR10J6P, OR10K1, OR10K2, OR10P1, OR10Q1, OR10R2, OR10S1, OR10T2, OR10V1, OR10W1, OR10X1, OR10Z1

Category: Olfactory receptors, family 10